Pathway figure: Regulation of the polyamines putrescine, spermidine and spermine by biosynthetic enzymes (shown in green) and catabolic enzymes (shown in red)
Paper: Polyamine pathway inhibition as a novel therapeutic approach to treating neuroblastoma. Laura D. Gamble, et al. Front Oncol. 2012;2:162. PMC3499881, F1
Candidate Homo sapiens genes, from OCR of the figure and alias matching: SLC22A16, ODC1, AMD1, PAOX, SRM, SLC3A2, SMS, SMOX, SAT1
Candidate Mus musculus genes, from OCR of the figure and alias matching: Slc22a16, Odc1, Amd1, Paox, Srm, Slc3a2, Sms, Smox, Sat1

Caption: Regulation of the polyamines putrescine, spermidine and spermine by biosynthetic enzymes (shown in green) and catabolic enzymes (shown in red). Compounds and classes of compounds that target various aspects of polyamine regulation are shown in yellow. ODC1, ornithine decarboxylase; OAZ, antizyme; AZIN, antizyme inhibitor; SRM, spermidine synthase; SMS, spermine synthase; AMD1, adenosylmethionine decarboxylase; SAT1, spermine/spermidine N1-acetyltransferase; PAOX, polyamine oxidase; SMOX, spermine oxidase.
